MNXR138150: Biotin synthase

Reaction: (4R,5S)-dethiobiotin (MNXM1020) + sulfur (MNXM1107418) = biotin (MNXM304)
Not balanced or not checked.
EC numbers: 2.8.1.6 (biotin synthase)

The same reaction in each source database:
- BiGG BTSr (Biotin synthase): Biotin + 2 H+ = Dethiobiotin + Sulfur
- ModelSEED rxn09531 (biotin synthase; BTSr): S + Dethiobiotin = 2 H+ + BIOT
